# 8-Oxoguanine
KEGG compound C20155

[Properties]
  Formula: C5H5N5O2
  Exact mass: 167.0443
  Mol weight: 167.13

[Reactions]
  8-Oxoguanine + H2O <=> Urate + Ammonia (R09876, EC 3.5.4.32)

[Cross-references]
  PubChem: 163311900
